Possible Homo sapiens genes, matched automatically to the figure's text: TG, TRAF2, XBP1, ATF4, ATF6, ELF2, TRAF4

Caption: Response to ER-stress in mammalian cells and trypanosomatids. In mammalian cells, the accumulation of unfolded or misfolded proteins, induced by various intrinsic and extrinsic stimulus, causes ER stress. Under stress, BiP/GRP78 dissociates from the ER transmembrane stress sensors (IRE1, PERK and ATF6) and activates a signaling cascade to re-establish the ER functions and promote cell survival through the transcription of genes related to autophagy, chaperones, lipid biosynthesis, ERAD, etc. However, failure of this adaptative UPR response may activate programmed cell death (PCD). Trypanosomatids lack a canonical UPR response. IRE1 and ATF6 are absent in these parasites. A PERK homologue was found in Leishmania spp. and T. cruzi. In Leishmania spp., ER-stressors activate PERK, which in turn phosphorylates eIF2α. The phosphorylation of eIF2α leads to attenuation of translation and a decrease in the load of proteins into the ER. In Trypanosoma brucei, PK3, a serine threonine kinase, plays a key role in sensing and transmitting the ER-stress signal from ER to the nucleus, where it activates the Splice Leader Silencing (SLS) pathway. PK3 phosphorylates TRF4, causing its release from its cognate promoter. The hallmarks of SLS are the shut-off in SL RNA due to impairment of tSNAP42’s ability to bind the SL RNA promoter, leading to its accumulation in the nucleus. Under mild ER-stress, some mRNAs are stabilized. When the ER-stress is persistent, the PK3-TRAF4-SLS cascade leads to the cell death. This freehand digital illustration was made using Procreate® and Adobe Photoshop® apps.
Paper: The endoplasmic reticulum of trypanosomatids: An unrevealed road for chemotherapy. Jana Messias Sandes, et al. Front Cell Infect Microbiol. 2022;12:1057774. PMC9684732, F4
Pathway figure: Endoplasmic reticulum of trypanosomatids: An unrevealed road for chemotherapy
